# Urate-3-ribonucleoside
KEGG compound C05513
Also called: Uric acid ribonucleoside; Urate D-ribonucleoside

## Properties
* Formula: C10H12N4O7
* Exact mass: 300.0706
* Mol weight: 300.22

## Reactions
* Urate-3-ribonucleoside + Orthophosphate <=> Urate + alpha-D-Ribose 1-phosphate (R02646, EC 2.4.2.16)

## Pathways
* Purine metabolism (map00230)
* Metabolic pathways (map01100)

## Classification
* Glycosides > N-glycosides

## Cross-references
* CAS: 2124-54-1
* PubChem: 7860
* ChEBI: 50547
* NIKKAJI: J2.328.067A
